GOPC (golgi-associated PDZ and coiled-coil motif containing)
Signalling relations curated in SPIKE. Organism: Homo sapiens.

- Interacts with: VIM (IP) [PMID 16189514]; CFTR (Y2H) [PMID 12471024, 17145710]; FBLN2 (IP) [PMID 16713569]; STX6 (IP) [PMID 16189514]; SIAH1 (IP) [PMID 16713569]; CLCN3 (Y2H) [PMID 12471024, 17145710]; ADRB1 (Y2H) [PMID 16316992, 17145710]; BECN1 (IP) [PMID 16713569]